lymphostin, neolymphostinol B, lymphostinol, neolymphostin B biosynthetic gene cluster from Salinispora tropica CNB-440 (MIBiG BGC0001006)

Organism: Salinispora tropica CNB-440 (NCBI taxon 369723)
Biosynthetic class: NRPS, Type I (release by reductive release); PKS
Locus: CP000667.1, positions 3494094-3519138. Evidence linking the locus to the compound: Knock-out studies
Annotation: completeness complete, quality questionable.

Compounds
lymphostin: C16H14N4O3, 310.1066 Da; SMILES CO\C=C\C(=O)C1=NC2=C3C(C=NC3=C(N)C=C2NC(C)=O)=C1; bioactivity: Cytotoxicity (tested, not observed), Immunomodulatory (tested, not observed); structure evidence: NMR [doi:10.1021/ja205655w]; Mass spectrometry [doi:10.1021/ja205655w]; database ids npatlas:NPA009688
neolymphostinol B: C16H16N4O3, 312.1222 Da; SMILES CCC(=O)NC1=CC(N)=C2N=CC3=C2C1=NC(=C3)C(=O)CCO; structure evidence: NMR [doi:10.1021/ja205655w]; Mass spectrometry [doi:10.1021/ja205655w]; database ids npatlas:NPA015444
lymphostinol: C15H14N4O3, 298.1066 Da; SMILES CC(=O)NC1=CC(N)=C2N=CC3=C2C1=NC(=C3)C(=O)CCO; structure evidence: NMR [doi:10.1021/ja205655w]; Mass spectrometry [doi:10.1021/ja205655w]; database ids npatlas:NPA000884
neolymphostin B: C17H16N4O3, 324.1222 Da; SMILES CCC(=O)NC1=C2N=C(C=C3C=NC(=C23)C(N)=C1)C(=O)C=COC; bioactivity: Cytotoxicity; structure evidence: NMR [doi:10.1021/ja205655w]; Mass spectrometry [doi:10.1021/ja205655w]; database ids npatlas:NPA018570

Genes, in cluster order
Strop_3055 (ABP55492.1; 285 aa, + strand): Methyltransferase type 11. predicted role: biosynthetic, additional; domain order oMT
Strop_3056 (ABP55493.1; 2376 aa, + strand): thioester reductase domain. predicted role: biosynthetic; domain order CAL_domain - ACP - PKS_KS(Modular-KS) - PKS_AT - ACP - TD
Strop_3057 (ABP55494.1; 653 aa, - strand): asparagine synthase (glutamine-hydrolysing). predicted role: biosynthetic, additional; domains GATase_7, Asn_synthase; EC 6.3.5.4
Strop_3058 (ABP55495.1; 492 aa, + strand): Xaa-Pro aminopeptidase. predicted role: biosynthetic, additional; EC 3.4.11.9
Strop_3059 (ABP55496.1; 523 aa, + strand): hypothetical protein
Strop_3060 (ABP55497.1; 673 aa, + strand): hypothetical protein
Strop_3061 (ABP55498.1; 946 aa, - strand): alpha-1,6-glucosidase, pullulanase-type. predicted role: biosynthetic, additional; domains CBM_48
Strop_3062 (ABP55499.1; 944 aa, + strand): aconitase. EC 4.2.1.3
Strop_3063 (ABP55500.1; 93 aa, + strand): hypothetical protein
Strop_3064 (ABP55501.1; 308 aa, - strand): protein of unknown function RIO1
Strop_3065 (ABP55502.1; 214 aa, - strand): HAD-superfamily hydrolase, subfamily IA, variant 1
Strop_3066 (ABP55503.1; 190 aa, + strand): transcriptional regulator, TetR family. predicted role: regulatory

Assembly line
Module 1 on Strop_3056 (PKS modular): ketosynthase - acyltransferase - ACP

References: doi:10.1021/ja205655w, doi:10.7164/antibiotics.50.537